miRNA RISC-loading complex
Organism: Drosophila melanogaster
Complex Portal accession: CPX-2737

Endoribonuclease required for the formation of a mature RNA induced silencing complex (RISC, CPX-2733). Processes precursor miRNAs (pre-miRNAs) to mature miRNAs and then loads them onto AGO1 (Q32KD4). The primary transcripts, pri-miRNAs, are processed to pre-miRNAs in the nucleus by an RNase III enzyme, drosha (Q7KNF1). Upon export to the cytoplasm, pre-miRNAs are further processed by DCR-1.

Gene Ontology: endoribonuclease activity (GO:0004521); RISC-loading complex (GO:0070578); pre-miRNA binding (GO:0070883); RISC complex assembly (GO:0070922); RNA-mediated post-transcriptional gene silencing (GO:0035194)

Components:
- AGO1 (UniProt Q32KD4)
- Dcr-1 (Endoribonuclease Dcr-1, UniProt Q9VCU9)

EC: 3.1.26
Evidence: biological system reconstruction evidence based on inference from background scientific knowledge used in manual assertion (ECO:0005547)
References: PMID 19451544